Class: enzyme

Members:
dihydrofolate reductase: DHFR (dihydrofolate reductase)
dihydroorotate dehydrogenase (quinone): DHODH (dihydroorotate dehydrogenase (quinone))
inosine monophosphate dehydrogenase 1: IMPDH1 (inosine monophosphate dehydrogenase 1)
inosine monophosphate dehydrogenase 2: IMPDH2 (inosine monophosphate dehydrogenase 2)
phosphoribosylglycinamide formyltransferase, phosphoribosylglycinamide synthetase, phosphoribosylaminoimidazole synthetase: GART (phosphoribosylglycinamide formyltransferase, phosphoribosylglycinamide synthetase, phosphoribosylaminoimidazole synthetase)
purine nucleoside phosphorylase: PNP (purine nucleoside phosphorylase)
ribonucleotide reductase catalytic subunit M1: RRM1 (ribonucleotide reductase catalytic subunit M1)
ribonucleotide reductase regulatory subunit M2: RRM2 (ribonucleotide reductase regulatory subunit M2)
ribonucleotide reductase regulatory TP53 inducible subunit M2B: RRM2B (ribonucleotide reductase regulatory TP53 inducible subunit M2B)
SAM and HD domain containing deoxynucleoside triphosphate triphosphohydrolase 1: SAMHD1 (SAM and HD domain containing deoxynucleoside triphosphate triphosphohydrolase 1)
thymidylate synthetase: TYMS (thymidylate synthetase)
xanthine dehydrogenase: XDH (xanthine dehydrogenase)

Target family: Nucleoside synthesis and metabolism